Fludrocortisone acetate
KEGG compound C08186

## Properties
- Formula: C23H31FO6
- Exact mass: 422.2105
- Mol weight: 422.49

## Classification
- Lipids > ST  Sterol lipids > ST02 Steroids > ST0203 C21 steroids (gluco/mineralocorticoids, progestogins) and derivatives

## Comment
- Same as: D00986

## Cross-references
- CAS: 514-36-3
- PubChem: 10386
- ChEBI: 5102
- LIPIDMAPS: LMST02030122
- NIKKAJI: J6.287A
